Target: EPG5
Organism: Homo sapiens
Identifier: Q9HCE0
Protein name: Ectopic P granules protein 5 homolog

Regulation collected from pathway and interaction resources:
1. AR (Androgen receptor) regulates transcription of EPG5 [HTRIdb; PMID 20610535]
2. Binding partners, no direction known: ATF7IP [HPRD, SPIKE; PMID 15231748]

Intercellular roles and location: intracellular, transmembrane